Organism: Citrobacter koseri (strain ATCC BAA-895 / CDC 4225-83 / SGSC4696)

Member: 3-ketoacyl-CoA thiolase, gene fadA (CKO_00187), UniProt A8ACZ3, EC 2.3.1.16
  an acyl-CoA + acetyl-CoA = a 3-oxoacyl-CoA + CoA [RHEA:21564]
  Location: Cytoplasm
  Function: Catalyzes the final step of fatty acid oxidation in which acetyl-CoA is released and the CoA ester of a fatty acid two carbons shorter is formed.
  Evidence for the pathway: by sequence model
Member: Fatty acid oxidation complex subunit alpha, gene fadB (CKO_00188), UniProt A8ACZ4, EC 4.2.1.17, 5.1.2.3, 5.3.3.8, 1.1.1.35
  a (3S)-3-hydroxyacyl-CoA + NAD(+) = a 3-oxoacyl-CoA + NADH + H(+) [RHEA:22432]
  a (3S)-3-hydroxyacyl-CoA = a (2E)-enoyl-CoA + H2O [RHEA:16105]
  a 4-saturated-(3S)-3-hydroxyacyl-CoA = a (3E)-enoyl-CoA + H2O [RHEA:20724]
  (3S)-3-hydroxybutanoyl-CoA = (3R)-3-hydroxybutanoyl-CoA [RHEA:21760]
  a (3Z)-enoyl-CoA = a 4-saturated (2E)-enoyl-CoA [RHEA:45900]
  a (3E)-enoyl-CoA = a 4-saturated (2E)-enoyl-CoA [RHEA:45228]
  Evidence for the pathway: by sequence model
Member: 3-ketoacyl-CoA thiolase, gene fadI (CKO_00448), UniProt A8ADP1, EC 2.3.1.16
  an acyl-CoA + acetyl-CoA = a 3-oxoacyl-CoA + CoA [RHEA:21564]
  Location: Cytoplasm
  Function: Catalyzes the final step of fatty acid oxidation in which acetyl-CoA is released and the CoA ester of a fatty acid two carbons shorter is formed.
  Evidence for the pathway: by sequence model
Member: Fatty acid oxidation complex subunit alpha, gene fadJ (CKO_00449), UniProt A8ADP2, EC 4.2.1.17, 5.1.2.3, 1.1.1.35
  a (3S)-3-hydroxyacyl-CoA = a (2E)-enoyl-CoA + H2O [RHEA:16105]
  a 4-saturated-(3S)-3-hydroxyacyl-CoA = a (3E)-enoyl-CoA + H2O [RHEA:20724]
  a (3S)-3-hydroxyacyl-CoA + NAD(+) = a 3-oxoacyl-CoA + NADH + H(+) [RHEA:22432]
  (3S)-3-hydroxybutanoyl-CoA = (3R)-3-hydroxybutanoyl-CoA [RHEA:21760]
  Location: Cytoplasm
  Evidence for the pathway: by sequence model

Pathway: fatty acid beta-oxidation (lipid metabolism) in Citrobacter koseri (strain ATCC BAA-895 / CDC 4225-83 / SGSC4696).
